Text mining of the figure suggests these Homo sapiens genes: AR, USP18, IFNG, NDUFA13, FOXP3, EZH2, CTNNB1

Caption: Testosterone-AR signaling pathway in HCC immunotherapy. (A)Testosterone binds to the androgen receptor (AR) in CD8+ T cells, forming a complex in the cytosol. This complex then translocates to the nucleus, where it upregulates the expression of USP18. USP18 inhibits NF-κB activity, reducing IFN-γ production. Additionally, testosterone-AR binding promotes T cell exhaustion, impairing T cell-mediated immunotherapy in HCC. (B) In regulatory T cells (Tregs), the testosterone-AR interaction stabilizes Foxp2, enhancing Treg cell infiltration into the tumor microenvironment (TME). This infiltration suppresses T cell immunotherapy in HCC. (C) In macrophages, the testosterone-AR binding increases the production of IL-10 and TGF-β, which promotes the polarization of macrophages from the M1 to the M2 phenotype. This shift suppresses cytotoxic T cell function, compromising the efficacy of immunotherapy in HCC. (D) In HCC cells, testosterone-AR binding upregulates the transcription of EZH2, resulting in increased levels of H3K27me3. This epigenetic modification silences Wnt signaling inhibitors, thereby activating the Wnt/β-catenin pathway, which promotes cancer cell proliferation and tumor progression. Additionally, AR interacts with mTORC1, which phosphorylates AR at S96 in response to nutrient and mitogenic stimuli. This phosphorylation enhances AR stability, nuclear localization, and transcriptional activity, further promoting lipogenesis, hepatocyte proliferation, and hepatocarcinogenesis
Paper: Sex disparities in hepatocellular carcinoma immunotherapy: hormonal and genetic influences on treatment efficacy. Lei Song, et al. Front Immunol. 2025;16(NA). PMC12116488, F2
Pathway figure: Testosterone-AR signaling pathway in HCC immunotherapy
